# antitoxin VapB3
KEGG ortholog K28255
Symbol: vapB3
